# AT1G54020, GDSL esterase/lipase (Arabidopsis thaliana)

Lipid-related gene in the LIPID MAPS Proteome Database (LMP010268). Gene ID 841840. UniProt Q9C5N8.

Synonyms: F15I1.10; F15I1_10
Alternate names: GDSL esterase/lipase
EC Number: 3.1.1.-
Similarity: Belongs to the 'GDSL' lipolytic enzyme family. {ECO:0000305}.
Subcellular Location: Secreted {ECO:0000305}.
BioCyc pathways: triacylglycerol degradation
GO function: hydrolase activity, acting on ester bonds (IEA)
GO process: lipid catabolic process (IEA)
GO component: extracellular region (IEA); vacuole (IDA)
Domains: Lipase, GDSL